Reaction: hexadecanoyl-9-ene-acid [side 1] = hexadecanoyl-9-ene-acid [side 2]
Mass and charge balanced. Transport between compartments.
Compounds:
- hexadecanoyl-9-ene-acid (MNXM11808; seedM:cpd16807)

The same reaction in each source database:
- ModelSEED: hexadecanoyl-9-ene-acid [outside] = hexadecanoyl-9-ene-acid [inside]

Names: Transport of fatty acids, extracellular; Transport of fatty acids; U210

Source identifiers: ModelSEED rxn13132
MetaNetX MNXR137374
